S-adenosyl-L-methionine biosynthesis in Haemophilus influenzae (strain PittEE)

Class: Amino-acid biosynthesis

Sub-pathway: S-adenosyl-L-methionine from L-methionine
Step 1 of 1: S-adenosylmethionine synthase, gene metK (CGSHiEE_06180), UniProt A5UCT6, EC 2.5.1.6
  L-methionine + ATP + H2O = S-adenosyl-L-methionine + phosphate + diphosphate [RHEA:21080]
  Cofactors: Mg(2+), K(+)
  Location: Cytoplasm
  Function: Catalyzes the formation of S-adenosylmethionine (AdoMet) from methionine and ATP. The overall synthetic reaction is composed of two sequential steps, AdoMet formation and the subsequent tripolyphosphate hydrolysis which occurs prior to release of AdoMet from the enzyme.
  Evidence for the pathway: by sequence model
